L-threonine degradation via oxydo-reductase pathway in Thermus thermophilus (strain ATCC BAA-163 / DSM 7039 / HB27)

Class: Amino-acid degradation

Sub-pathway: glycine from L-threonine
Step 1 of 2: L-threonine 3-dehydrogenase, gene tdh (TT_C0201), UniProt Q72L62, EC 1.1.1.103
  L-threonine + NAD(+) = (2S)-2-amino-3-oxobutanoate + NADH + H(+) [RHEA:13161]
  Cofactors: Zn(2+)
  Location: Cytoplasm
  Evidence for the pathway: by sequence model
